Source: MetaCyc pathway diagram

Processes:
1. SAM + zymosterol => H+ + fecosterol + SAH
   catalysed by: SAM:C-24 sterol methyltransferase
2. fecosterol => episterol
   catalysed by: C-8 sterol isomerase
3. episterol + 2 a ferrocytochrome b5 + O2 + 2 H+ => 2 H2O + ergosta-5,7,24(28)-trien-3β-ol + 2 a ferricytochrome b5
   catalysed by: C-5 sterol desaturase; sterol C-5 desaturase; DWF7
4. ergosta-5,7,24(28)-trien-3β-ol + a reduced [NADPH-hemoprotein reductase] + O2 => 2 H2O + ergosta-5,7,22,24(28)-tetraen-3-β-ol + an oxidized [NADPH-hemoprotein reductase]
   catalysed by: sterol C-22 desaturase (inhibited by CO)
5. NADPH + H+ + ergosta-5,7,22,24(28)-tetraen-3-β-ol => NADP+ + ergosterol
   catalysed by: Erg4p [endoplasmic reticulum lumen]

The pathway described above is: ergosterol biosynthesis I

Identifier: PWY-6075
